Mir10b (MGI:MGI:2676804)
GO-CAM causal activity model. Organism: Mus musculus.

Annotated activities:
- Mir10b acts causally upstream of or within cellular response to ethanol [direct assay: PMID 19091803]
- Mir10b acts causally upstream of or within response to oxygen levels [direct assay: PMID 18723672]